MNXR155371: Demethylation of cerivastatin to M1 in hepatocytes

Reaction: S-adenosyl-L-homocysteine + 2 H(+) + O2 + NADPH + Cerivastatin = S-adenosyl-L-methionine + NADP(+) + H2O2 + Cerivastatin-M1
Mass and charge balanced.
Compounds:
- S-adenosyl-L-homocysteine (MNXM1102167; chebi:57856), C14H20N6O5S, charge 0, SMILES NC1=NC=NC2=C1N=CN2[C@@H]1O[C@H](CSCC[C@H]([NH3+])C(=O)[O-])[C@@H](O)[C@H]1O
- H(+) (MNXM1; mnx:PROTON), H, charge 1, SMILES [H+]
- O2 (MNXM735438; chebi:15379), O2, charge 0, SMILES O=O
- NADPH (MNXM738702; chebi:57783), C21H26N7O17P3, charge -4, SMILES NC(=O)C1=CN([C@@H]2O[C@H](COP(=O)([O-])OP(=O)([O-])OC[C@H]3O[C@@H](N4C=NC5=C4N=CN=C5N)[C@H](OP(=O)([O-])[O-])[C@@H]3O)[C@@H](O)[C@H]2O)C=CC1
- Cerivastatin (MNXM744665; biggM:crvs), C25H31FNNaO5, charge 0, SMILES COCC1=C(C2=CC=C(F)C=C2)C(/C=C/C(O)CC(O)C(=O)O[Na])=C(C(C)C)N=C1C(C)C
- S-adenosyl-L-methionine (MNXM1363767; chebi:59789), C15H23N6O5S, charge 1, SMILES C[S+](CC[C@H]([NH3+])C(=O)[O-])C[C@H]1O[C@@H](N2C=NC3=C2N=CN=C3N)[C@H](O)[C@@H]1O
- NADP(+) (MNXM5; chebi:58349), C21H25N7O17P3, charge -3, SMILES NC(=O)C1=CC=C[N+]([C@@H]2O[C@H](COP(=O)([O-])OP(=O)([O-])OC[C@H]3O[C@@H](N4C=NC5=C4N=CN=C5N)[C@H](OP(=O)([O-])[O-])[C@@H]3O)[C@@H](O)[C@H]2O)=C1
- H2O2 (MNXM732620; chebi:16240), H2O2, charge 0, SMILES [H]OO[H]
- Cerivastatin-M1 (MNXM744666; biggM:crvsm1), C24H29FNNaO5, charge 0, SMILES CC(C)C1=NC(C(C)C)=C(/C=C/C(O)CC(O)C(=O)O[Na])C(C2=CC=C(F)C=C2)=C1CO

The same reaction in each source database:
- BiGG CRVSM1hc (Demethylation of cerivastatin to M1 in hepatocytes): Nicotinamide adenine dinucleotide phosphate + S-Adenosyl-L-methionine + Hydrogen peroxide + Cerivastatin-M1 = 2 H+ + Nicotinamide adenine dinucleotide phosphate - reduced + O2 O2 + S-Adenosyl-L-homocysteine + Cerivastatin
